Ppp1cb (MGI:MGI:104871)
GO-CAM causal activity model. Organism: Mus musculus.

Annotated activities:
- Ppp1cb acts causally upstream of or within protein dephosphorylation [PMID 14640981]
- Ppp1cb has protein binding; input Ppp1r3g [PMID 21471512]
- Ppp1cb has protein serine/threonine phosphatase activity [PMID 14640981]
Other statements:
- Ppp1cb (located in cytoplasm) [PMID 21471512]